Caption: Summary of the cellular proteostasis network. The fate of misfolded proteins arising from oxidative stress (ROS)-induced cascades varies depending on the nature of the protein and extent of damage. As depicted, adduction by reactive carbonyl species (RCS) such as 4-hydroxynonenal (4HNE) can elicit protein misfolding and necessitate the engagement of a panoply of cellular defense mechanisms designed to prevent propagation of protein damage and/or directly eliminate misfolded proteins. Among these mechanisms, the sensing of redox state and subsequent induction of heat shock response (HSR) by sirtuins (SIRT) leads to the upregulation of heat shock protein (Hsp) expression. The HSPs, or chaperone proteins are capable of directing misfolded targets toward pathways of protein refolding or targeted degradation via the ubiquitin-proteasomal pathway (UPS). As a more direct, but less selective route of degradation, misfolded proteins can also be recycled via autophagy/lysosomal machinery. Alternatively, misfolded proteins can be compartmentalized into insoluble protein deposits (IPOD) or sequestered into juxtanuclear quality control compartments (JUNQs) via shuttling between the cytoplasm and nucleus directed by nucleocytoplasmic transport machinery. Elements of this figure were made in BioRender.
Paper: Proteostasis in the Male and Female Germline: A New Outlook on the Maintenance of Reproductive Health. Shenae L. Cafe, et al. Front Cell Dev Biol. 2021;9:660626. PMC8085359, F1
Pathway figure: Proteostasis in the Male and Female Germline: A New Outlook on the Maintenance of Reproductive Health
